Automatic matches of the figure's words to Homo sapiens gene names (unchecked): FXYD1, PRKACG, PRKAR2A, RYR1, PRKAR1A, PRKAR1B, PRKAR2B, PRKACA, PRKACB, ALYREF, CACNA1S

Caption: Common pharmacological tools used to explore this pathway are shown. AKAP, A‐kinase anchoring protein; cAMP, cyclic AMP; DBcAMP, dibutyryl‐cAMP; Gs, stimulatory guanine nucleotide binding protein; GTPγS, non‐hydrolysable analogue of guanosine triphosphate; NKCC, Na+–K+–2Cl− cotransporter; PKA, cAMP‐dependent protein kinase; RyR1, skeletal muscle ryanodine receptor; SR, sarcoplasmic reticulum; + stimulation; − inhibition. Target proteins are phosphorylated by PKA in intact fibres, membrane fragments or as isolated proteins (functional changes in parentheses). References for protein phosphorylation: (1) Bibert et al. ; (2) Wong et al. ; (3) Gosmanov & Thomason, ; (4) Yang & Barchi, ; (5) Emrick et al. ; (6) Johnson et al. ; (7) Mundina‐Weilenmann et al. ; (8) Liu et al. ; (9) Slack et al. ; (10) Anderson et al. ; (11) Hain et al. ; (12) Mayrleitner et al. ; (13) Reiken et al. ; (14) Suko et al. ; (15) Soderling et al. .
Paper: β‐Adrenergic modulation of skeletal muscle contraction: key role of excitation–contraction coupling. Simeon P. Cairns, et al. J Physiol. 2015 Nov 1;593(21):4713-4727. PMC4626548, F2
Pathway figure: B‐Adrenergic modulation of skeletal muscle contraction: key role of excitation–contraction coupling
